MNXR199222: L-aspartyl-tRNAAsp:ergosterol-3beta-O-L-aspartyltransferase

Reaction: 1-(ergostan-3beta-yl)-L-aspartate (MNXM1131894) + tRNAasp (MNXM90752) = L-Aspartyl-tRNA(Asp) (MNXM730166) + ergosterol (MNXM741449)
Not balanced or not checked.
Compounds:
- 1-(ergostan-3beta-yl)-L-aspartate (MNXM1131894; chebi:195261), C32H49NO4, charge 0, SMILES CC(C)[C@@H](C)/C=C/[C@@H](C)[C@H]1CC[C@H]2C3=CC=C4C[C@@H](OC(=O)[C@@H]([NH3+])CC(=O)[O-])CC[C@]4(C)[C@H]3CC[C@]12C
- tRNAasp (MNXM90752; metacycM:ASP-tRNAs), C28H34N11O21P3*, charge -3, SMILES [*]OP(=O)([O-])OC[C@H]1O[C@@H](N2C=CC(N)=NC2=O)[C@H](O)[C@@H]1OP(=O)([O-])OC[C@H]1O[C@@H](N2C=CC(N)=NC2=O)[C@H](O)[C@@H]1OP(=O)([O-])OC[C@H]1O[C@@H](N2C=NC3=C(N)N=CN=C32)[C@H](O)[C@@H]1O
- L-Aspartyl-tRNA(Asp) (MNXM730166; keggC:C02984), C19H30NO19P2*3, charge 0, SMILES [*][C@@H]1O[C@H](COP(=O)(O)O[C@H]2[C@@H](O)[C@H]([*])O[C@@H]2COP(=O)(O)O[C@H]2[C@@H](O)[C@H]([*])O[C@@H]2CO)[C@@H](OC(=O)[C@@H](N)CC(=O)O)[C@H]1O
- ergosterol (MNXM741449; chebi:16933), C28H44O, charge 0, SMILES CC(C)[C@@H](C)/C=C/[C@@H](C)[C@H]1CC[C@H]2C3=CC=C4C[C@@H](O)CC[C@]4(C)[C@H]3CC[C@]12C
EC numbers: 2.3.2.37 (ergosteryl-3beta-O-L-aspartate synthase)

The same reaction in each source database:
- KEGG R13187 (L-aspartyl-tRNAAsp:ergosterol-3beta-O-L-aspartyltransferase): L-Aspartyl-tRNA(Asp) + Ergosterol <=> tRNA(Asp) + Ergosteryl-3beta-O-L-aspartate
